bromobenzene
Rattus norvegicus, Comparative Toxicogenomics Database, MeSH C032036

Bromobenzene results in increased expression of mRNA:
- Aass, Abcb7, Abcc4, Abhd15, Ablim3, Acer2, Ackr2, Acot4, Acsbg1, Adamts15, Adamts3, Adgrf3, Adgrg5, Adm2, Ahr, Alox15, Als2cl, Angptl4, Ankle1, Ankmy1, Ankrd13d, Ankrd33b, Anln, Anxa13, Apc, Apold1, Arg1, Arhgap32, Arid5a, Armc7, Asl, Atp12a, Atp1b1, Atp6v0d2, Atp6v1c2, B3galnt1, Bach1, Bex2, Bmal1, Brinp2, Btbd19, C1qtnf7, Prmt2ip, Ca12, Calml3, Ca2, Card19, Ccdc106, Ccdc122, Cfap184, Ccn2, Ccser2, Cd3e, Cd99l2, Cdh10, Cdkn1a, Cds2, Cemip, Cenpt, Cenpw, Chac1, Chmp4c, Chrna1, Chrna5, Cimip6, Clcf1, Cldn1, Clec2dl1, Clock, Colq, Coro6, Cpeb2, Cpne1, Crat, Creb3l3, Creg1, Csmd1, Cux2, Cyp17a1, Cyp26a1, Cyp27b1, Cyp2b2, Cyp2c12, Cyp7a1, Depp1, Dhx40, Dipk1c, Disp1, Dlgap5, Dnah17, Dnase1l2, Dnmt3b, Dok7, Dr1, Dsc2, Dtx3, Dus4l, Dusp8, Dynlt4, E2f7, Ecm2, Eea1, Epop, Eps8l3, Ero1b, Etnppl, Eva1c, F12, Fabp12, Fam180a, Fam222a, Sack1d, Sack1f, Fbn2, Fbxo30, Fcamr, Fgf21, Fibin, Fkbp5, Flnb, Flvcr2, Fmo2, Fmo3, Fndc1, Fndc3c1, Fstl3, Fut1, C1h19orf48, Fzd7, Gad2, Gadd45a, Gadd45b, Gal3st1, Gba3, Gdf15, Gem, Gja4, Gjb2, Gli3, Gnat1, Gpat3, Gpatch4, Gpbp1l1, Gpr39, Hbegf, Hemgn, Hif3a, Hjurp, Hjv, Hmgn5 (PMID 32479839)
- Hnf4a, Hpdl, Hspa1b, Htatip2, Id2, Ier3, Ifrd1, Ift122, Igfbp2, Ikzf4, Il17rb, Il6r, Inpp4b, Insc, Insig2, Iqgap3, Irf2bp2, Irs2, Jakmip1, Jakmip2, Kcnf1, Kcnk1, Kcnk2, Kcnt1, Kctd15, Kif23, Kif6, Kir3dl1, Klf10, Klf15, Klf9, Krt23, Lad1, Lgi2, Lonrf3, Lox, Lpar3, Lpin1, Lrrc4, Lrrc58, Lypd1, Mab21l3, Mafb, Maff, Map3k5, Map3k6, Map3k9, Mapkapk3, Marchf1, Mat1a, Mcf2, Mcm10, Mcoln2, Mcub, Mex3b, Mfsd2a, Mipol1, Mocos, Mrc1, Mroh9, Ms4a6bl1, Msantd1, Mt1a, Mthfd2, Mtss1, Mybl1, Myc, Myh7b, Myom2, Nampt, Ncald, Nceh1, Neil2, Nim1k, Nkx1-2, Nmrk2, Noct, Nol8, Npas2, Nrbf2, Ntrk1, Nudt4, Odf2l, Olr35, Omd, Orc1, Osbp2, Osgin1, Otud6b, P2ry12, Padi1, Pax8, Pcdh8, Pcp4, Pcsk1, Pcyt1a, Pdgfrb, Pdk4, Per1, Pex11a, Pfkfb1, Pigu, Pim3, Pip4p2, Pir, Plekhm3, Plin2, Plin5, Plk3, Plppr1, Polg2, Polq, Ppargc1a, Ppat, Ppcs, Ppm1k, Ppp1r3g, Ppp2r1b, Pptc7, Prickle1, Prkag3, Prmt7, Prr30, Ptgds, Ptpn14, Ptprg, Ptpru, Pvr, Qrfpr, Rab23, Rab30, Rasd1, Rec8, Rgma, Rgs1, Rgs20, Rhbdd2, Rlim, Rnf151, Ropn1, Rprm, Rps26l1, RT1-CE10, RT1-CE3, RT1-M2, RT1-M6-2, RT1-S2, Sacs, Samd4a, Sapcd2 (PMID 32479839)
- Sash1, Saxo2, Scd, Scn4b, Scnn1a, Sdc4, Sds, Sema6b, Sesn2, Setbp1, Sgk1, Sh3pxd2b, Sidt1, Siglecf, Slamf6, Slc10a6, Slc13a5, Slc16a5, Slc1a4, Slc22a5, Slc25a15, Slc25a25, Slc25a27, Slc25a29, Slc25a32, Slc2a1, Slc35g1, Slc38a2, Slc44a3, Slc4a4, Slc4a5, Slc51a, Slc5a4b, Slc5a8, Slc6a14, Slc6a6, Slc7a1, Slc7a11, Slco1c1, Slit1, Slitrk1, Smox, Sntb1, Spring1, Spsb1, Spsb4, Srp68, Sstr3, St8sia1, Steap2, Stoml3, Stxbp5l, Sult1d1, Svop, Sypl1, Tanc1, Tat, Tbx3, Tcim, Tdrd1, Tekt4, Tex36, Tex52, Tfcp2, Thbs4, Thsd7b, Tlr5, Tmem179, Tmem252, Tmem26, Cdc50b, Tmprss13, Tnfrsf11a, Tnfrsf4, Tnnc2, Tnrc6a, Tom1l2, Tor3a, Trib3, Trim24, Trim36, Trim43a, Trim80, Tsku, Txnrd1, Upp2, Usp2, Usp49, Vegfd, Wdr91, Wnt4, Wsb1, Xpo7, Zbtb16, Zbtb8b, Zfand2a, Zfp136, Zfp418, Zfp647, Zfp663, Zmynd8, Zscan18 (PMID 32479839)
- Akr7a3, Aldh1a1, Apom, Asf1a, Cfl1, Cltb, Csad, Ctsl, Cyb5a, Cycs, Cyp2e1, Eci1, Eif3c, Eif5a, Ephx1, Flii, Fth1, G6pd, Gclm, Gfm1, Gsta2, Gstm1, Hmox1, Homer2, Hspa5, Mcpt1, Metap2, Nes, Npm1, Por, Psma1, Psma3, Psmb3, Psmb5, Psmc5, Psmd5, Ptma, Ran, Rpl15, Rpl35, Rpl6, Rps11, Rps2, Rps26, Rps3a, Rps8, RT1-N1, Slc15a4, Taf9b, Timp1, Tmbim6, Tshr, Tubb4b (PMID 12628495)
- Bhmt, Cdc34, Cdo1, Cyp4a3, Fmo1, Gc, Got1, Lonp1, Mprip, Mt2, Mt4, Rpl22, Rps6kb1 (PMID 15056800)
- Actb, Csnk2b, Orm1, Rpl27a, Tuba1a (PMID 16036859)
- Abcb1a, Nqo1, Phlda1 (PMID 15976192)
- Abcc3, Gpx2, Gsta5 (PMID 17538237)
- Alb, Ambp, Apoh (PMID 23288050)

Bromobenzene results in decreased expression of mRNA:
- Aacs, Abcg2, Acat2, Acly, Acsl3, Acss2, Actl7b, Adamts7, Adgrg3, Adora2b, Adra2c, Aim2, Aip, Alad, Angptl1, Angptl8, Ankrd1, Aptx, Arhgap19, Arhgef19, Arrdc3, Asb4, Baat, Banp, Bhlha15, Bhlhe40, Bmal2, Bmf, Ca3, Ca1, Cblc, Ccl7, Ccl9, Ccnd1, Ccne1, Cd274, Cdt1, Cenpk, Cfap95, Chrdl1, Ciart, Cldn3, Clspn, Clstn3, Cntnap4, Cry1, Cryga, Cxcl13, Cxcr6, Cyp26b1, Dbp, Ddit3, Derl3, Dhcr7, Dmtn, Dpp6, Duoxa1, Dusp6, Edar, Enpp7, Erich5, Fads1, Fads2, Fam89a, Fasn, Fen1, Fgr, Fmnl1, Fosl1, Gadd45g, Galnt2, Gbp2, Gbp3, Gimd1, Gpr21, Gpr65, Gprin3, Gucy1b2, Gzma, Hamp, Hao2, Hes6, Hhip, Hk3, Hlf, Hsd11b2, Hsd17b2, Hsd17b7, Hspa4l, Idi1, Igdcc3, Igsf7l1, Ihh, Il13ra2, Inhba, Inka1, Insig1, Irs3, Irx1, Kcnj15, Kirrel3, Klf12, Ldlr, Lgr5, Lgsn, Lst1, Ltbp2, Ly6i, Magi3, Mal, Mb, Mcm3, Mcm6, Mdh1b, Meiob, Mgat4b, Mid1ip1, Mknk2, Mmd2, Ms4a1, Mst1r, Mthfr, Muc13, Mvd, Mvk, Mx1, Mylk3, Nat8f5, Ndst1, Nfe2, Nherf1, Npr3, Npsr1, Nrep, Nxph3, Osbpl8, Parp14, Pax3, Pcdhb3, Pcsk9, Pde6c, Pdia5, Per2, Pik3r1, Pklr, Plppr3, Pls1, Plxna2, Pnpla3, Prima1 (PMID 32479839)
- Prok1, Prpf3, Prrg4, Prtfdc1, Ptprcap, Pygm, Rab9b, Rad51, Rad54l2, Rasl10a, Reg4, RGD1562699, Rgs3, Rgs9bp, Rsrp1, Rtn4rl2, Sc5d, Sebox, Sell, Sgk2, Sh2d4a, Slc10a2, Slc11a1, Slc13a2, Slc13a4, Slc17a9, Slc19a2, Slc25a30, Slc29a4, Slc34a2, Slc43a1, Slc45a3, Slc4a11, Spdya, Spib, Sqle, Srebf1, Stac3, Stard4, Stc1, Synpr, Syt2, Tcea3, Tenm2, Tg, Thrsp, Timeless, Timm8a2, Tnfaip2, Tnfaip8l3, Togaram2, Tonsl, Trim15, Trim45, Trim47, Trpm3, Tubb2a, Wdr27, Xbp1, Xiap, Zbp1, Zbtb16, Zbtb7c, Zfp385a, Zfp385b (PMID 32479839)
- Acsl1, Apoc3, Bhmt, C1r, C9, Cdo1, Cebpd, Cyp51, Fabp1, Fgg, Fgl1, Fn1, Gpx1, Hba-a1, Hmgcs2, Igf1, Ifi27l2a, Itih4, Mug1, Pzp2, Rrp9, Sbds, Selenop, Synj2, Tf, Tmsb10, Vtn, Ywhaz (PMID 12628495)
- Actn4, Capn1, Fdft1, Fdps, Gstp3, Gstt1, Hmgcs1, Hspa5, Lap3, Ldhb, Msmo1, Myo9b, Nupr1, Oxct1, Rpl35, RT1-N1, Sult2a6, Tsc22d1, Tubb2b, Ubd, Ywhaq (PMID 15056800)
- Abcc8, Gast, Nox4, Scd, Slco1a4, SULT1C1, Thra, Tshr (PMID 15976192)
- Cyp3a9 (PMID 17538237)

Bromobenzene metabolite binds to protein:
- Akr1c14, Aldh1a1, Aldh1a7, Aldh2, Aldh9a1, Arg1, Ca3, Ddt, Eno1, Fabp1, Fabp7, Fah, Gamt, Gnmt, Gpd1, Gstm1, Gstm2, Hbb-b1, Hspa8, Idh1, Klc3, Mif, Park7, Pebp1, Pgk1, Prdx6, Psmc3, Psmc4, Psme1, Rgn, Rida, Selenbp1, Sod1, Sult1b1, Tpi1, Tpm1, Txn1, Ugdh, Upb1 (PMID 17305373)
- Alb, Erp29, Hspa5, P4hb, Pdia3, Pdia6, Ttr (PMID 12018992)

Bromobenzene affects the expression of mRNA:
- Avpr1a, Cited4, Coq10b, Crmp1, Cyp8b1, Ip6k2, Lypd3, Rnase11, Slc1a3, Zfp354a (PMID 32479839)
- Gstp1 (PMID 12628495)

Bromobenzene results in increased activity of protein:
- Glud1, Sord (PMID 3012827)
- Gpt (PMID 32479839)

Bromobenzene results in decreased activity of protein:
- Alad (PMID 6740708)

Bromobenzene affects the expression of protein:
- Cyp1a1 (PMID 10445401)

Bromobenzene results in increased expression of protein:
- Hmox1 (PMID 3343248)

Interactions in context:
- Carbon Monoxide inhibits the reaction [[Phenobarbital co-treated with bromobenzene] results in decreased activity of ALAD protein] (PMID 6740708)
- [Phenobarbital co-treated with bromobenzene] results in decreased activity of ALAD protein (PMID 6740708)
- [bromobenzene co-treated with EGLN1 mutant form] results in increased expression of HIF1A protein (PMID 24190904)
- [bromobenzene co-treated with EGLN1 mutant form] results in increased expression of HMOX1 mRNA (PMID 24190904)
- [bromobenzene co-treated with EGLN1 mutant form] results in increased expression of PTGS2 mRNA (PMID 24190904)

Effects on cell and tissue processes:
- bromobenzene affects amino acid biosynthetic process, in Plasma (PMID 32479839)
- [bromobenzene affects amino acid biosynthetic process] which results in increased abundance of Asparagine, in Plasma (PMID 32479839)
- [bromobenzene affects amino acid biosynthetic process] which results in increased abundance of Creatine, in Plasma (PMID 32479839)
- [bromobenzene affects amino acid biosynthetic process] which results in increased abundance of Glycine, in Plasma (PMID 32479839)
- [bromobenzene affects amino acid biosynthetic process] which results in increased abundance of Sarcosine, in Plasma (PMID 32479839)
- [bromobenzene affects amino acid biosynthetic process] which results in increased abundance of Serine, in Plasma (PMID 32479839)
- [bromobenzene affects amino acid biosynthetic process] which results in increased abundance of Spermidine, in Plasma (PMID 32479839)
- bromobenzene results in increased L-aspartate:2-oxoglutarate aminotransferase activity, in Plasma (PMID 32479839)
- bromobenzene affects lipid metabolic process, in Plasma (PMID 32479839)
- [bromobenzene affects lipid metabolic process] which results in decreased abundance of Chenodeoxycholic Acid, in Plasma (PMID 32479839)
- [bromobenzene affects lipid metabolic process] which results in decreased abundance of Glycocholic Acid, in Plasma (PMID 32479839)
- [bromobenzene affects lipid metabolic process] which results in decreased abundance of hyodeoxycholic acid, in Plasma (PMID 32479839)
- [bromobenzene affects lipid metabolic process] which results in decreased abundance of muricholic acid, in Plasma (PMID 32479839)
- [bromobenzene affects lipid metabolic process] which results in increased abundance of Choline, in Plasma (PMID 32479839)
- [bromobenzene affects lipid metabolic process] which results in increased abundance of N-stearoylsphingomyelin, in Plasma (PMID 32479839)
- [bromobenzene affects lipid metabolic process] which results in increased abundance of Oleic Acid, in Plasma (PMID 32479839)
- [bromobenzene affects lipid metabolic process] which results in increased abundance of Sphingosine, in Plasma (PMID 32479839)
- [bromobenzene affects lipid metabolic process] which results in increased abundance of sphingosine 1-phosphate, in Plasma (PMID 32479839)
- [bromobenzene affects lipid metabolic process] which results in increased abundance of Stearates, in Plasma (PMID 32479839)
